L-proline biosynthesis I (from L-glutamate)

Organisms with evidence: Escherichia coli str. K-12 substr. MG1655, Homo sapiens, Arabidopsis thaliana, Vigna aconitifolia, Saccharomyces cerevisiae, Acetoanaerobium sticklandii, Hordeum vulgare
Source: MetaCyc

Reaction steps:
1. L-glutamate + ATP => γ-L-glutamyl 5-phosphate + ADP (EC 2.7.2.11; GLUTKIN-RXN)
   enzyme: glutamate 5-kinase [Escherichia coli], encoded by proB (b0242); cofactors: Mg2+; inhibited by ADP (competitive), L-proline (allosteric); located in cytosol
   enzyme: γ-glutamyl kinase [Homo sapiens], encoded by ALDH18A1 (P54886); located in mitochondrion
   enzyme: glutamate 5-kinase, gene not recorded (protein δ1-pyrroline-5-carboxylate synthetase); inhibited by ADP (competitive), L-proline (competitive)
   enzyme: glutamate 5-kinase [Arabidopsis thaliana], encoded by P5CS1 (At2g39800)
   enzyme: glutamate 5-kinase [Vigna aconitifolia], encoded by P5CS
2. γ-L-glutamyl 5-phosphate + NADPH + H+ => L-glutamate-5-semialdehyde + phosphate + NADP+ (EC 1.2.1.41; GLUTSEMIALDEHYDROG-RXN)
   enzyme: glutamate-5-semialdehyde dehydrogenase [Arabidopsis thaliana], encoded by P5CS1 (At2g39800)
   enzyme: γ-glutamyl phosphate reductase [Homo sapiens], encoded by ALDH18A1 (P54886); located in mitochondrion
   enzyme: glutamate-5-semialdehyde dehydrogenase, gene not recorded (protein δ1-pyrroline-5-carboxylate synthetase); inhibited by L-proline (competitive), ADP (competitive)
   enzyme: glutamate-5-semialdehyde dehydrogenase [Escherichia coli], encoded by proA (b0243); inhibited by Cu2+, p-chloromercuribenzoate, Ni2+, 3-(phosphonoacetylamido)-L-alanine (competitive); located in cytosol
   enzyme: glutamate-5-semialdehyde dehydrogenase [Vigna aconitifolia], encoded by P5CS
3. L-glutamate-5-semialdehyde <=> H+ + H2O + (S)-1-pyrroline-5-carboxylate (SPONTPRO-RXN; spontaneous)
4. (S)-1-pyrroline-5-carboxylate + NAD(P)H + 2 H+ => L-proline + NAD(P)+ (EC 1.5.1.2; PYRROLINECARBREDUCT-RXN)
   enzyme: pyrroline-5-carboxylate reductase [Homo sapiens], encoded by PYCR1 (P32322); inhibited by NADP+ (competitive)
   enzyme: pyrroline-5-carboxylate reductase [Saccharomyces cerevisiae], encoded by PRO3 (YER023W)
   enzyme: PCA reductase [[Clostridium] sticklandii], encoded by proC (O87725)
   enzyme: pyrroline-5-carboxylate reductase [Hordeum vulgare], encoded by PROC1 (F2E7Q2)
   enzyme: pyrroline-5-carboxylate reductase [Escherichia coli], encoded by proC (b0386); inhibited by NADP+ (competitive), L-proline (competitive), p-chloromercuribenzoate; located in cytosol
   enzyme: pyrroline-5-carboxylate reductase, gene not recorded

Genes (9): proB, ALDH18A1, P5CS1, P5CS, proA, PYCR1, PRO3, proC, PROC1

Identifier: PROSYN-PWY
Pathway class: L-proline Biosynthesis
Linked pathways: L-glutamate -> L-glutamate Biosynthesis
Expected taxonomic range: Eukaryota; Bacteria
References: PMID 12513997, 2824433

Summary:
L-proline is a non-essential amino acid whose biosynthesis depends on the carbon skeleton of L-glutamate.

L-proline is synthesized from L-glutamate in the cytoplasm. The EC 1.5.1.2 (YER023W) activity in this pathway is identical to the one in arginine degradation [PMID 6997271]. Since these two pathways converge at this step, the requirement for proline in YDR300C and YOR323C mutant strains can be satisfied by L-arginine. However, these mutant strains cannot grow on rich media because the presence of optimal nitrogen sources causes the repression of genes necessary for arginine degradation [PMID 2824433], [PMID 10640599].

Many of the genes involved in S. cerevisiae amino acid biosynthesis are coregulated by a process known as the general amino acid control system. In response to starvation for any single amino acid, the expression of many biosynthetic enzymes is upregulated [PMID 3045517]. Mutational studies indicate that both YDR300C and YOR323C expression are regulated by general amino acid control, mediated by the transcriptional activator G3O-30137 [PMID 1350780]. However, expression profiling by microarray analysis shows that only YOR323C is activated by G3O-30137 [PMID 11390663]. In contrast, the expression of YER023W appears to be constitutively expressed and under no form of regulation.
